Learning or memory enabled by fosab Drer
GO-CAM causal activity model. Organism: Danio rerio.

Activities:
1. activity of fosab [mutant phenotype: PMID 39931241]
   is causally upstream of or within learning or memory [mutant phenotype: PMID 39931241]

Gene products: fosab